Ligand: ANP32B
Organism: Homo sapiens
Protein name: Acidic leucine-rich nuclear phosphoprotein 32 family member B

Receptors in cell-cell communication lists:
1. TNFRSF17 (Tumor necrosis factor receptor superfamily member 17): listed by Kirouac 2010 (via LIANA), OmniPath ligrecextra; stimulation